The IL-1Beta-activated canonical NFKB signaling pathway
NF-κB Pathways in the Pathogenesis of Multiple Sclerosis and the Therapeutic Implications. Saskia M. Leibowitz, et al. Front Mol Neurosci. 2016;9:84. PMC5023675, F2

The IL-1β-activated canonical NF-κB signaling pathway. The receptor is activated by IL-1β and recruits MyD88 through homophilic interactions between toll/interleukin-1 receptor (TIR) domains. MyD88 interacts with IRAK1, IRAK2, IRAKM and IRAK4. IRAK4 is phosphorylated and then phosphorylates and activates IRAK1. IRAK1 and IRAK4 interact with TRAF6 which self-ubiquitinates and also ubiquitinates NEMO through Ubc13-Uev1a, in complex with TRAF6. NEMO and TRAF6 recruit TAK1 in complex with TABs1–3. TAK1, activates IKKβ, which then phosphorylates IκB-α. IκB-α is then ubiquitinated and degraded, releasing NF-κB and allowing translocation into the nucleus. P, phosphate; U, ubiquitin.
